Organism: Escherichia coli K-12 MG1655
General function: periplasmic space
Specific function: Required for phage C1 adsorption.

Gene Ontology
Function: periplasmic space

Protein: Protein DcrB (dcrB, b3472, UniProt P0AEE1)